A-kinase anchor protein 7 isoform gamma (gene AKAP7, UniProt Q9P0M2, HMDBP08106, locus 6q23); also called A-kinase anchor protein 18 kDa, AKAP 18, AKAP-7 isoform gamma, Protein kinase A-anchoring protein 7 isoform gamma

Organism: Homo sapiens
Location: Cytoplasm
General function: Involved in catalytic activity
Specific function: Probably targets cAMP-dependent protein kinase (PKA) to the cellular membrane or cytoskeletal structures
Domains: AKAP7_RIRII_bdg (PF10470), AKAP7_NLS (PF10469)

Associated metabolites:
Cyclic AMP

Gene Ontology:
Component: intracellular; cell part
Function: catalytic activity
Process: rna metabolic process; cellular macromolecule metabolic process; macromolecule metabolic process; metabolic process

References:
PMID 14574404, PMID 10613906